indirubin-3'-monoxime
organism not stated, Comparative Toxicogenomics Database, MeSH C474021

Indirubin-3'-monoxime binds to protein:
- AHR (PMID 18958680)

Interactions in context:
- indirubin-3'-monoxime binds to and affects the activity of AHR protein (PMID 21948866)
